NAD(P) transhydrogenase subunit beta (pntB, PA0196); also called Nicotinamide nucleotide transhydrogenase subunit beta, Pyridine nucleotide transhydrogenase subunit beta

Organism: Pseudomonas aeruginosa PAO1
Location: Cell inner membrane; Multi-pass membrane protein
General function: Involved in NAD(P)+ transhydrogenase (AB-specific) activity
Specific function: The transhydrogenation between NADH and NADP is coupled to respiration and ATP hydrolysis and functions as a proton pump across the membrane

Metabolites
Hydrogen ion; NAD; NADH; NADP; NADPH

Gene Ontology
Component: cell part; integral to membrane; intrinsic to membrane; membrane part
Function: binding; catalytic activity; NAD(P)+ transhydrogenase (AB-specific) activity; NAD(P)+ transhydrogenase activity; NADP or NADPH binding; nucleotide binding; oxidoreductase activity; oxidoreductase activity, acting on NADH or NADPH; oxidoreductase activity, acting on NADH or NADPH, NAD or NADP as acceptor
Process: metabolic process; oxidation reduction